RHEA:50680: protein N-terminal glutamine amidohydrolase

Enzyme classification: EC 3.5.1.122, protein N-terminal glutamine amidohydrolase
Equation: N-terminal L-glutaminyl-[protein] + H2O = N-terminal L-glutamyl-[protein] + NH4(+)
Left side:
- N-terminal L-glutaminyl-[protein]: GENERIC:12777; reactive part N-terminal L-glutamine residue (CHEBI:64722)
- H2O [water]: CHEBI:15377; formula H2O, charge 0; SMILES O
Right side:
- N-terminal L-glutamyl-[protein]: GENERIC:12668; reactive part L-glutamyl group (CHEBI:64721)
- NH4(+) [ammonium]: CHEBI:28938; formula H4N, charge 1; SMILES [NH4+]
Reaction SMILES (left to right): *C(=O)[C@@H]([NH3+])CCC(N)=O.[H]O[H]>>*C(=O)[C@@H]([NH3+])CCC(=O)[O-].[H][N+]([H])([H])[H]
Status: approved, chemically balanced.
Gene Ontology function: GO:0070773 protein-N-terminal glutamine amidohydrolase activity
Cross-references: MetaCyc RXN-17879; KEGG R11560
Specific form of: L-glutaminyl-[protein] + H2O = L-glutamyl-[protein] + NH4(+) (RHEA:16441)

Enzymes curated in Swiss-Prot (23 proteins, 23 organisms):
- Arabidopsis thaliana (Mouse-ear cress): NTAQ1, Protein N-terminal glutamine amidohydrolase (O22944; experimental; PMID:30117535)
- Mus musculus (Mouse): Ntaq1, Protein N-terminal glutamine amidohydrolase (Q80WB5; experimental; PMID:19560421)
- Anopheles gambiae (African malaria mosquito): tun, Protein N-terminal glutamine amidohydrolase (Q7Q968; by similarity)
- Bos taurus (Bovine): NTAQ1, Protein N-terminal glutamine amidohydrolase (Q3T0D3; by similarity)
- Caenorhabditis briggsae: CBG21918, Protein N-terminal glutamine amidohydrolase (A8Y183; by similarity)
- Caenorhabditis elegans: R06C7.6, Protein N-terminal glutamine amidohydrolase (Q21775; by similarity)
- Danio rerio (Zebrafish) (Brachydanio rerio): ntaq1, Protein N-terminal glutamine amidohydrolase (Q1LWX3; by similarity)
- Drosophila ananassae (Fruit fly): tun, Protein N-terminal glutamine amidohydrolase (B3MCF3; by similarity)
- Drosophila erecta (Fruit fly): tun, Protein N-terminal glutamine amidohydrolase (B3NQ86; by similarity)
- Drosophila grimshawi (Hawaiian fruit fly) (Idiomyia grimshawi): tun, Protein N-terminal glutamine amidohydrolase (B4J8A0; by similarity)
- Drosophila melanogaster (Fruit fly): tun, Protein N-terminal glutamine amidohydrolase (Q7K2Y9; by similarity)
- Drosophila mojavensis (Fruit fly): tun, Protein N-terminal glutamine amidohydrolase (B4KPY6; by similarity)
- Drosophila pseudoobscura pseudoobscura (Fruit fly): tun, Protein N-terminal glutamine amidohydrolase (Q28WL0; by similarity)
- Drosophila sechellia (Fruit fly): tun, Protein N-terminal glutamine amidohydrolase (B4HSF8; by similarity)
- Drosophila simulans (Fruit fly): tun, Protein N-terminal glutamine amidohydrolase (B4QGZ1; by similarity)
- Drosophila virilis (Fruit fly): tun, Protein N-terminal glutamine amidohydrolase (B4MDT2; by similarity)
- Drosophila willistoni (Fruit fly): tun, Protein N-terminal glutamine amidohydrolase (B4MQL4; by similarity)
- Drosophila yakuba (Fruit fly): tun, Protein N-terminal glutamine amidohydrolase (B4P6V4; by similarity)
- Homo sapiens (Human): NTAQ1, Protein N-terminal glutamine amidohydrolase (Q96HA8; by similarity)
- Oryza sativa subsp. indica (Rice): OsI_19806, Protein N-terminal glutamine amidohydrolase (B8AXU2; by similarity)
- Oryza sativa subsp. japonica (Rice): Os05g0387900, Protein N-terminal glutamine amidohydrolase (Q60E61; by similarity)
- Rattus norvegicus (Rat): Ntaq1, Protein N-terminal glutamine amidohydrolase (Q5BJV9; by similarity)
- Xenopus laevis (African clawed frog): ntaq1, Protein N-terminal glutamine amidohydrolase (Q5PPU8; by similarity)

Literature: PMID:19560421
